Oxidative phosphorylation in Danio rerio (Zebrafish) (Brachydanio rerio)

Class: Energy metabolism

Member: Cytochrome c oxidase subunit 7A1, mitochondrial, gene cox7a1, UniProt Q08CE7
  Location: Mitochondrion inner membrane; Single-pass membrane protein
  Function: Component of the mitochondrial respiratory complex IV (CIV, also named cytochrome c oxidase complex), the last enzyme in the mitochondrial electron transport chain which drives oxidative phosphorylation (PubMed:38701784). The CIV complex is the component of the respiratory chain that catalyzes the reduction of oxygen to water (By similarity). Acts as an assembly factor that specifically drives the homodimerization of CIV complexes, mediating the formation of mitochondrial respiratory supercomplexes (respirasomes) containing two CIV: supercomplxes with two molecules of CIV show improved activity (PubMed:38701784).
  Evidence for the pathway: by similarity
Member: Cytochrome c oxidase subunit 7A2-like, mitochondrial, gene cox7a2l, UniProt Q7SXI1
  Location: Mitochondrion inner membrane; Single-pass membrane protein
  Function: Assembly factor that mediates the formation of some mitochondrial respiratory supercomplexes (respirasomes), thereby promoting oxidative phosphorylation and energy metabolism (PubMed:32496654). Acts as a molecular adapter that associates with both mitochondrial respiratory complexes III (CIII) and IV (CIV), promoting their association (By similarity). Mediates the formation of various mitochondrial respiratory supercomplexes, such as MCIII(2)IV(2), composed of two CIII and two CIV, and the CS-respirasome (MCI(1)III(2)IV(2)), composed of one CI, two CIII and two CIV (PubMed:32496654). Not involved in the formation of the canonical respirasome (MCI(1)III(2)IV(1)), composed of one CI, two CIII and one CIV (PubMed:32496654). The formation of different respirasomes is important for cell adaptation to oxygen conditions and prevent metabolic exhaustion: supercomplexes mediated by COX7A2L/SCAF1 are required to maintain oxidative phosphorylation upon low oxygen conditions and promote metabolic rewiring toward glycolysis (By similarity).
  Evidence for the pathway: by similarity
Member: Cytochrome c oxidase subunit 1, gene mt-co1, UniProt Q9MIY8, EC 7.1.1.9
  4 Fe(II)-[cytochrome c] + O2 + 8 H(+)(in) => 4 Fe(III)-[cytochrome c] + 2 H2O + 4 H(+)(out) [RHEA:11436]
  Cofactors: heme, Cu cation
  Location: Mitochondrion inner membrane; Multi-pass membrane protein
  Function: Component of the cytochrome c oxidase, the last enzyme in the mitochondrial electron transport chain which drives oxidative phosphorylation. The respiratory chain contains 3 multisubunit complexes succinate dehydrogenase (complex II, CII), ubiquinol-cytochrome c oxidoreductase (cytochrome b-c1 complex, complex III, CIII) and cytochrome c oxidase (complex IV, CIV), that cooperate to transfer electrons derived from NADH and succinate to molecular oxygen, creating an electrochemical gradient over the inner membrane that drives transmembrane transport and the ATP synthase. Cytochrome c oxidase is the component of the respiratory chain that catalyzes the reduction of oxygen to water. Electrons originating from reduced cytochrome c in the intermembrane space (IMS) are transferred via the dinuclear copper A center (CU(A)) of subunit 2 and heme A of subunit 1 to the active site in subunit 1, a binuclear center (BNC) formed by heme A3 and copper B (CU(B)). The BNC reduces molecular oxygen to 2 water molecules using 4 electrons from cytochrome c in the IMS and 4 protons from the mitochondrial matrix.
  Evidence for the pathway: by similarity
